Reaction: cyclosporin A metabolite M1A [side 1] = cyclosporin A metabolite M1A [side 2]
Mass and charge balanced. Transport between compartments.

The same reaction in each source database:
- BiGG: AM1A (cyclosporine) [cytosol] = AM1A (cyclosporine) [endoplasmic reticulum]
- BiGG: AM1A (cyclosporine) [extracellular] = AM1A (cyclosporine) [cytosol]
- BiGG: AM1A (cyclosporine) [model boundary] = AM1A (cyclosporine) [extracellular]
- VMH: AM1A (cyclosporine) [endoplasmic reticulum] => AM1A (cyclosporine) [cytosol]
- VMH: AM1A (cyclosporine) [cytosol] => AM1A (cyclosporine) [extracellular]

Names: Efflux of AM1A (cyclosporine) into portal blood; Exchange reaction for AM1A (cyclosporine) in portal blood

Source identifiers: BiGG AM1ACSitr, BiGG AM1ACStep, BiGG EX_am1acs_e, VMH AM1ACSitr, VMH AM1ACStep
MetaNetX MNXR154609
